fadR regulon
Escherichia coli str. K-12 substr. MG1655, Abasy Atlas

Regulator gene: b1187, DNA-binding transcriptional dual regulator FadR

Activated targets (12):
- fadR (b1187), FadR DNA-binding transcriptional dual regulator: strong evidence
- fabB (b2323), FabB: strong evidence
- fabD (b1092), malonyl-CoA-ACP transacylase: strong evidence
- fabA (b0954), FabA: strong evidence
- fabI (b1288), enoyl-[acyl-carrier-protein] reductase subunit: strong evidence
- fabH (b1091), 3-oxoacyl-: strong evidence
- accD (b2316), acetyl-CoA carboxyltransferase, β subunit: strong evidence
- accA (b0185), acetyl-CoA carboxyltransferase, α subunit: strong evidence
- accC (b3256), AccC: strong evidence
- accB (b3255), biotin carboxyl carrier protein: strong evidence
- iclR (b4018), IclR transcriptional repressor: strong evidence
- fabG (b1093), 3-oxoacyl-[acyl-carrier-protein] reductase subunit: strong evidence

Repressed targets (11):
- sroD, SroD: strong evidence
- fadA (b3845), 3-ketoacyl-CoA thiolase: strong evidence
- fadE (b0221), acyl-CoA dehydrogenase: strong evidence
- fadD (b1805), FadD: strong evidence
- fadJ (b2341), FadJ monomer: strong evidence
- fadI (b2342), FadI monomer: strong evidence
- fadH (b3081), 2,4-dienoyl-CoA reductase: strong evidence
- fadM (b0443), thioesterase III: strong evidence
- fadL (b2344), long-chain fatty acid outer membrane porin; bacteriophage T2 receptor: strong evidence
- uspA (b3495), universal stress global stress response regulator: strong evidence
- fadB (b3846), dodecenoyl-CoA δ-isomerase, enoyl-CoA hydratase, 3-hydroxybutyryl-CoA epimerase, 3-hydroxyacyl-CoA dehydrogenase: strong evidence
